Organism: Pyrobaculum neutrophilum (strain DSM 2338 / JCM 9278 / NBRC 100436 / V24Sta) (Thermoproteus neutrophilus)

Member: Fructose-1,6-bisphosphate aldolase/phosphatase, gene fbp (Tneu_0133), UniProt B1YAL1, EC 3.1.3.11, 4.1.2.13
  beta-D-fructose 1,6-bisphosphate + H2O = beta-D-fructose 6-phosphate + phosphate [RHEA:11064] PMID:20348906, PMID:21983965
  beta-D-fructose 1,6-bisphosphate = D-glyceraldehyde 3-phosphate + dihydroxyacetone phosphate [RHEA:14729] PMID:20348906, PMID:21983965
  Cofactors: Mg(2+)
  Evidence for the pathway: curator inference (PMID:20348906)

Pathway: gluconeogenesis (carbohydrate biosynthesis) in Pyrobaculum neutrophilum (strain DSM 2338 / JCM 9278 / NBRC 100436 / V24Sta) (Thermoproteus neutrophilus).
